Pathway figure: HER2 pathway
Paper: HER2-positive male breast cancer: an update. Laura Ottini, et al. Breast Cancer (Dove Med Press). 2010;2:45-58. PMC3846466, Figure 2

Caption: HER2 pathway. Ligand binding to the extracellular domain of human epidermal growth factor receptor (HER1/3/4) stabilizes the formation of active HER2 heterodimers. Transphosphorylation of tyrosine residues within the intracellular domains results in kinase domains activation. Phosphorylation creates binding sites for adaptor or effector proteins (SOS and PI3K) that activate mitogen-activated protein kinase (MAPK) and phosphatidylinositol-3-kinase (PI3K)-Akt pathways. These pathways result downstream in transcription of genes driving cell proliferation, migration, differentiation, and apoptosis.
